MNXR153055: ATPase cytosolic

Reaction: PMF (MNXM01) [side 1] + H(+) (MNXM1) [side 2] + ADP (MNXM40333) [side 2] + phosphate (MNXM9) [side 2] = PMF (MNXM01) [side 2] + ATP (MNXM3) [side 2] + H2O (WATER) [side 2]
Mass and charge balanced. Transport between compartments.
EC numbers: 3.6.1.15 (nucleoside-triphosphate phosphatase); 3.6.1.3 (Deleted entry); 3.6.1.5 (apyrase); 3.6.1.8 (ATP diphosphatase); 3.6.3.1 (Transferred entry: 7.6.2.1); 3.6.3.10 (Transferred entry: 7.2.2.19); 3.6.3.11 (Deleted entry); 3.6.3.12 (Transferred entry: 7.2.2.6); 3.6.3.14 (Transferred entry: 7.1.2.2); 3.6.3.15 (Transferred entry: 7.2.2.1); 3.6.3.16 (Transferred entry: 7.3.2.7); 3.6.3.17 (Transferred entry: 7.5.2.8); 3.6.3.18 (Transferred entry: 7.5.2.2); 3.6.3.19 (Transferred entry: 7.5.2.1); 3.6.3.2 (Transferred entry: 7.2.2.14); 3.6.3.20 (Transferred entry: 7.6.2.10); 3.6.3.21 (Transferred entry: 7.4.2.1); 3.6.3.22 (Transferred entry: 7.4.2.2); 3.6.3.23 (Transferred entry: 7.4.2.6); 3.6.3.24 (Transferred entry: 7.2.2.11); 3.6.3.25 (Transferred entry: 7.3.2.3); 3.6.3.26 (Transferred entry: 7.3.2.4); 3.6.3.27 (Transferred entry: 7.3.2.1); 3.6.3.28 (Transferred entry: 7.3.2.2); 3.6.3.29 (Transferred entry: 7.3.2.5); 3.6.3.3 (Transferred entry: 7.2.2.21); 3.6.3.30 (Transferred entry: 7.2.2.7); 3.6.3.31 (Transferred entry: 7.6.2.11); 3.6.3.32 (Transferred entry: 7.6.2.9); 3.6.3.33 (Transferred entry: 7.6.2.8); 3.6.3.34 (Transferred entry: 7.2.2.16); 3.6.3.35 (Transferred entry: 7.2.2.5); 3.6.3.36 (Transferred entry: 7.6.2.7); 3.6.3.37 (Transferred entry: 7.6.2.6); 3.6.3.38 (Transferred entry: 7.6.2.12); 3.6.3.39 (Transferred entry: 7.5.2.5); 3.6.3.4 (Transferred entry: 7.2.2.9); 3.6.3.40 (Transferred entry: 7.5.2.4); 3.6.3.41 (Transferred entry: 7.6.2.5); 3.6.3.42 (Transferred entry: 7.5.2.3); 3.6.3.43 (Transferred entry: 7.4.2.5); 3.6.3.44 (Transferred entry: 7.6.2.2); 3.6.3.46 (Transferred entry: 7.2.2.2); 3.6.3.47 (Transferred entry: 7.6.2.4); 3.6.3.48 (Transferred entry: 7.4.2.7); 3.6.3.49 (Transferred entry: 5.6.1.6); 3.6.3.5 (Transferred entry: 7.2.2.12); 3.6.3.50 (Transferred entry: 7.4.2.8); 3.6.3.51 (Transferred entry: 7.4.2.3); 3.6.3.52 (Transferred entry: 7.4.2.4); 3.6.3.53 (Transferred entry: 7.2.2.15); 3.6.3.54 (Transferred entry: 7.2.2.8); 3.6.3.6 (Transferred entry: 7.1.2.1); 3.6.3.7 (Transferred entry: 7.2.2.3); 3.6.3.8 (Transferred entry: 7.2.2.10); 3.6.3.9 (Transferred entry: 7.2.2.13); 3.6.4.1 (Transferred entry: 5.6.1.8); 3.6.4.10 (non-chaperonin molecular chaperone ATPase); 3.6.4.11 (Deleted entry); 3.6.4.12 (DNA helicase); 3.6.4.13 (RNA helicase); 3.6.4.2 (Transferred entry: 5.6.1.2); 3.6.4.3 (Transferred entry: 5.6.1.1); 3.6.4.4 (Transferred entry: 5.6.1.3); 3.6.4.5 (Transferred entry: 5.6.1.4); 3.6.4.6 (vesicle-fusing ATPase); 3.6.4.7 (peroxisome-assembly ATPase); 3.6.4.8 (Transferred entry: 5.6.1.5); 3.6.4.9 (Transferred entry: 5.6.1.7)

The same reaction in each source database:
- BiGG ATPS (ATPase cytosolic): ADP C10H12N5O10P2 [cytosol] + Phosphate [cytosol] + H+ [extracellular] = ATP C10H12N5O13P3 [cytosol] + H2O H2O [cytosol]
- BiGG ATPasel_1 (V-Type ATPase, H+ Transporting, Lysosomal): ADP C10H12N5O10P2 [cytosol] + Phosphate [cytosol] + H+ [lysosome] = ATP C10H12N5O13P3 [cytosol] + H2O H2O [cytosol]
- ModelSEED rxn09694 (H+-exporting ATPase; 3.6.3.6-RXN.ce; ATP phosphohydrolase; ATP phosphohydrolase (H+-exporting); ATPase 1; proton-translocating ATPase; yeast ATPase; yeast H+-ATPase): H2O [inside] + ATP [inside] = ADP [inside] + Phosphate [inside] + H+ [outside]
- VMH ATPasel: Water [cytosol] + ATP [cytosol] => ADP [cytosol] + hydrogenphosphate [cytosol] + h [lysosome]
